Relations of Homo sapiens HP1BP3 in Comparative Toxicogenomics Database, through Pathway Commons

HP1BP3 is affected by 2-methylcholine [PMID 21179406]; 4,4'-sulfonyldiphenol [PMID 34186270]; Arsenic [PMID 25304211]; Bisphenol B [PMID 34186270]; FR900359 [PMID 37730182]; N(alpha)-methyl-L-tryptophan [PMID 31054353]; Nicotine [PMID 16949557]; all-trans-retinoic acid [PMID 33167477]; aristolochic acid A [PMID 33212167]; artenimol; avobenzone [PMID 31016361]; benzo[a]pyrene [PMID 27901495]; bisphenol A [PMID 37567409]; bisphenol F [PMID 34186270]; butanal [PMID 26079696]; caffeine [PMID 35688186]; ivermectin [PMID 32959892]; lead diacetate [PMID 22839698]; lead(0) [PMID 28903495]; methylparaben [PMID 31745603]; paracetamol [PMID 22230336]; perfluorooctanoic acid [PMID 26879310]; potassium dichromate [PMID 23718831]; tert-butyl hydroperoxide [PMID 15336504]; titanium dioxide [PMID 34973136].
HP1BP3 is affected by valproic acid [PMID 28001369, 29154799]; zinc protoporphyrin [PMID 22839698]; zoledronic acid [PMID 20977926].